Relations of Homo sapiens TAGLN2 in PhosphoSitePlus, through Pathway Commons

TAGLN2 has its phosphorylation controlled by CDK14 [PMID 18088087, 18212344, 18669648, 19413330, 19651622, 19690332 and 31 more]; MAPK1 [PMID 21712546, 25814448, 27251275, 30041673]; PRKACA [PMID 18088087, 18212344, 18669648, 19413330, 19651622, 19690332 and 31 more]; PRKCA [PMID 18088087, 18212344, 18669648, 19690332, 21406692, 21712546 and 18 more].